Inhibition, Deiodinase 2 leads to Brain thyroid hormone (T4/T3) decreased
Key event relationship 3653, AOP-Wiki
Upstream event: Inhibition, Deiodinase 2
Downstream event: Brain thyroid hormone (T4/T3) decreased

Part of:
- Decreased thyroid hormone levels in the brain regulated via transport, metabolism and TR activation leading to decreased cognition and motor function (AOP 610)